WRKY transcription factor PlWRKY65 enhances the resistance of Paeonia lactiflora (herbaceous peony) to Alternaria tenuissima
The WRKY transcription factor PlWRKY65 enhances the resistance of Paeonia lactiflora (herbaceous peony) to Alternaria tenuissima. Xue Wang, et al. Hortic Res. 2020;7:57. PMC7113260, F7

Solid lines represent the determined regulatory effect, dotted lines represent the regulatory effect of an unknown regulatory mechanism, arrows represent the facilitated effect, and short lines represent inhibition
